Ugt1a1, Nfe2l2, Nr1i2 mouse PMID:36720308
GO-CAM causal activity model. Organism: Mus musculus.
Gene products: Nfe2l2, Nr1i2, Ugt1a1

Activities:
1. activity of Ugt1a1 [direct assay: PMID 36720308]
   is causally upstream of or within step 2 (response to arsenic-containing substance) [direct assay: PMID 36720308]
2. response to arsenic-containing substance
   occurs in: intestine [PMID 36720308]
3. activity of Ugt1a1 [direct assay: PMID 36720308]
   is causally upstream of or within digestive tract development [direct assay: PMID 36720308]
4. activity of Nfe2l2 [mutant phenotype: PMID 36720308]
   is causally upstream of or within digestive tract development [mutant phenotype: PMID 36720308]
5. activity of Nfe2l2 [mutant phenotype: PMID 36720308]
   is causally upstream of or within step 6 (gene expression) [mutant phenotype: PMID 36720308]
6. gene expression
   input: Ugt1a1 [PMID 36720308]
   occurs in: intestine [PMID 36720308]
7. activity of Nr1i2 [mutant phenotype: PMID 36720308]
   is causally upstream of or within step 8 (gene expression) [mutant phenotype: PMID 36720308]
8. gene expression
   input: Ugt1a1 [PMID 36720308]
   occurs in: intestine [PMID 36720308]
9. activity of Nr1i2 [mutant phenotype: PMID 36720308]
   is causally upstream of or within step 10 (gene expression) [mutant phenotype: PMID 36720308]
10. gene expression
   input: Ugt1a1 [PMID 36720308]
   occurs in: liver [PMID 36720308]
11. activity of Nr1i2 [mutant phenotype: PMID 36720308]
   is causally upstream of or within step 12 (gene expression) [mutant phenotype: PMID 36720308]
12. gene expression
   input: Ugt1a1 [PMID 36720308]
   occurs in: intestine [PMID 36720308]
13. activity of Nr1i2 [mutant phenotype: PMID 36720308]
   is causally upstream of or within step 14 (gene expression) [mutant phenotype: PMID 36720308]
14. gene expression
   input: Ugt1a1 [PMID 36720308]
   occurs in: liver [PMID 36720308]